Late-phase synthesis of IKBA insulates the TLR4-activated canonical NFKB pathway from noncanonical NFKB signaling in macrophages
Late-phase synthesis of IκBα insulates the TLR4-activated canonical NF-κB pathway from noncanonical NF-κB signaling in macrophages. Budhaditya Chatterjee, et al. Sci Signal. ;9(457):ra120-ra120. PMC5260935, F7

TLR4 stimulation induces the nuclear activity of the RelA:p50 dimer, which is subjected to rapid negative feedback by IκBα. Costimulation through LTβR generates a late RelA:p52–containing NF-κB activity in fibroblasts. In costimulated macrophages, however, the RelA:p52 dimer triggersed the hyperactive Nfkbia promoter, which leads to the production of IκBα additionally at late time points. This late-phase IκBα synthesis attenuatesd the late-acting RelA:p50 and RelA:p52 activities in costimulated macrophages and abrogatesd crosstalk between the canonical and noncanonical NF-κB pathways. Early and late signaling events have been indicated with solid and dashed lines, respectively.

Candidate Homo sapiens genes, from OCR of the figure and alias matching: TLR4, RELA, NFKBIA
